Organism: Zinderia insecticola (strain CARI)

Sub-pathway: chorismate from D-erythrose 4-phosphate and phosphoenolpyruvate
Step 7 of 7: Chorismate synthase, gene aroC (ZICARI_055), UniProt E0TIQ1, EC 4.2.3.5
  5-O-(1-carboxyvinyl)-3-phosphoshikimate = chorismate + phosphate [RHEA:21020]
  Cofactors: FMNH2
  Evidence for the pathway: by sequence model

Pathway: chorismate biosynthesis (metabolic intermediate biosynthesis) in Zinderia insecticola (strain CARI).
